MNXR111891: reaction in the MetaNetX namespace

Reaction: 2-Ethylidene-1,5-dimethyl-3,3-diphenylpyrrolidine = 2-Ethyl-5-methyl-3,3-diphenyl-1-pyrroline
Not balanced or not checked.
Compounds:
- 2-Ethylidene-1,5-dimethyl-3,3-diphenylpyrrolidine (MNXM741781; chebi:80645), C20H23N, charge 0, SMILES C/C=C1/N(C)C(C)CC1(C1=CC=CC=C1)C1=CC=CC=C1
- 2-Ethyl-5-methyl-3,3-diphenyl-1-pyrroline (MNXM9821; chebi:80646), C19H21N, charge 0, SMILES CCC1=NC(C)CC1(C1=CC=CC=C1)C1=CC=CC=C1
EC numbers: 1.14.14.-

The same reaction in each source database:
- KEGG R08340: 2-Ethylidene-1,5-dimethyl-3,3-diphenylpyrrolidine <=> 2-Ethyl-5-methyl-3,3-diphenyl-1-pyrroline
- ModelSEED rxn39894: 2-Ethylidene-1,5-dimethyl-3,3-diphenylpyrrolidine = EMDP
